Reaction: (-)-pluviatolide (MNXM147290) + an oxidized flavin (MNXM729100) + 2 H2O (WATER) = (-)-matairesinol (MNXM728120) + a reduced flavin (MNXM728238) + O2 (MNXM735438)
Not balanced or not checked.
Compounds:
- (-)-pluviatolide (MNXM147290; chebi:90896), C20H20O6, charge 0, SMILES COC1=CC(C[C@H]2C(=O)OC[C@@H]2CC2=CC=C3OCOC3=C2)=CC=C1O
- an oxidized flavin (MNXM729100; chebi:60531), C12H8N4O2*, charge -1, SMILES [*]N1C2=CC(C)=C(C)C=C2N=C2C(=O)[N-]C(=O)N=C21
- H2O (WATER; mnx:WATER), H2O, charge 0, SMILES [H]O[H]
- (-)-matairesinol (MNXM728120; chebi:6698), C20H22O6, charge 0, SMILES COC1=CC(C[C@H]2C(=O)OC[C@@H]2CC2=CC(OC)=C(O)C=C2)=CC=C1O
- a reduced flavin (MNXM728238; chebi:62787), C12H11N4O2*, charge 0, SMILES [*]N1C2=CC(C)=C(C)C=C2NC2=C1NC(=O)NC2=O
- O2 (MNXM735438; chebi:15379), O2, charge 0, SMILES O=O

The same reaction in each source database:
- MetaCyc: (-)-matairesinol + a reduced [NADPH-hemoprotein reductase] + dioxygen => (-)-pluviatolide + an oxidized [NADPH-hemoprotein reductase] + 2 H2O

Names: (-)-pluviatolide synthase
EC numbers: 1.14.19.72 ((-)-pluviatolide synthase)
Source identifiers: MetaCyc RXN-16360
MetaNetX MNXR151032
